A human disease entry

[Genes]
* ALPK1 (alpha kinase 1)

This disease is ROSAH syndrome.
KEGG disease H02482
Category: Congenital malformation

ROSAH syndrome is an autosomal dominant systemic disorder characterized by retinal dystrophy, optic nerve edema, splenomegaly, anhidrosis, and migraine headache. It has been reported that mutations in ALPK1 cause ROSAH syndrome.

[Classification]
* Human diseases in ICD-11 classification > 20 Developmental anomalies > Multiple developmental anomalies or syndromes > LD2F  Syndromes with multiple structural anomalies, without predominant body system involvement

[Cross-references]
* ICD-11: LD2F.1Y
* OMIM: 614979

[References]
* Tantravahi SK et al. An inherited disorder with splenomegaly, cytopenias, and vision loss. Am J Med Genet A 158A:475-81 (2012) doi:10.1002/ajmg.a.34437
* Williams LB et al. ALPK1 missense pathogenic variant in five families leads to ROSAH syndrome, an ocular multisystem autosomal dominant disorder. Genet Med 21:2103-2115 (2019) doi:10.1038/s41436-019-0476-3
